Wilson-Turner syndrome
KEGG disease H02267
Category: Congenital malformation

Wilson-Turner syndrome (WTS) is an X-linked syndrome characterized by mental retardation, obesity, facial features, speech impairment, variable behavioral problems, gynecomastia, hypogonadism, and tapering fingers. WTS is caused by mutations in LAS1L, that plays a role in ribosome biogenesis.

[Genes]
LAS1L (LAS1 like ribosome biogenesis factor)

[Classification]
Human diseases in ICD-11 classification > 20 Developmental anomalies > Multiple developmental anomalies or syndromes > LD29  Syndromes with obesity as a major feature

[Cross-references]
ICD-11: LD29
OMIM: 309585

[References]
Wilson M et al. New X-linked syndrome of mental retardation, gynecomastia, and obesity is linked to DXS255. Am J Med Genet 40:406-13 (1991) PMID:1746601
Hu H et al. X-exome sequencing of 405 unresolved families identifies seven novel intellectual disability genes. Mol Psychiatry 21:133-48 (2016) doi:10.1038/mp.2014.193
